Organism: Homo sapiens

Complexes listed under this subunit:
1. [this subunit] x2 [PDB; PDB:1cgl, PDB:3shi, PDB:1cgf, PDB:2clt, PDB:1su3, PDB:4auo]

Subunit: MMP1